Causal activity model. Organism: Homo sapiens.

1. peptidyl-cysteine S-nitrosylase activity, enabled by BLVRB [PMID 38056462]
   input: IRS1 [PMID 38056462]
   occurs in: cytoplasm [PMID 38056462]
   part of: negative regulation of insulin receptor signaling pathway [PMID 38056462]
   directly negatively regulates (-) step 5 (IRS1 signaling adaptor activity) [PMID 38056462]
2. peptidyl-cysteine S-nitrosylase activity, enabled by BLVRB [PMID 38056462]
   input: INSR [PMID 38056462]
   occurs in: cytoplasm [PMID 38056462]
   part of: negative regulation of insulin receptor signaling pathway [PMID 38056462]
   directly negatively regulates (-) step 4 (INSR protein tyrosine kinase activity) [PMID 38056462]
3. hormone activity, enabled by INS [PMID 381941]
   occurs in: extracellular region [PMID 9667398]
   part of: insulin receptor signaling pathway [PMID 20455999]
   provides input for step 4 (INSR protein tyrosine kinase activity) [PMID 381941]
4. protein tyrosine kinase activity, enabled by INSR [PMID 7537849]
   input: IRS1 [PMID 38056462, PMID 7537849]
   occurs in: plasma membrane [PMID 9092559]
   part of: insulin receptor signaling pathway [PMID 8440175]
   directly positively regulates (+) step 5 (IRS1 signaling adaptor activity) [PMID 7537849]
5. signaling adaptor activity, enabled by IRS1 [PMID 16878150]
   occurs in: cytoplasm [GO_REF:0000024]
   part of: insulin receptor signaling pathway [PMID 38056462]

Gene products: BLVRB, INS, INSR, IRS1

Model: BLVRB negatively regulates insulin signaling by mediating S-nitrosylation of INSR and IRS1 (Human).